Compound: Adenosine 5-O-(3-thiodiphophate)
KEGG compound C13743
Also called: ADP-gamma-S

[Properties]
* Formula: C10H15N5O9P2S
* Exact mass: 443.0066
* Mol weight: 443.27

[Cross-references]
* PubChem: 586332
* PDB-CCD: AT4[PDBj]
* NIKKAJI: J386.539H
